1,3-dichlorobenzene degradation

Source: MetaCyc pathway diagram

Processes:
1. NADH + 1,3-dichlorobenzene + O2 + H+ => NAD+ + (1R,2S)-3,5-dichlorocyclohexa-3,5-diene-1,2-diol
   catalysed by: chlorobenzene dioxygenase; chlorobenzene dioxygenase (chlorobenzene dioxygenase terminal oxidase large subunit, chlorobenzene dioxygenase terminal oxidase ferredoxin reductase subunit, chlorobenzene dioxygenase terminal oxidase small subunit, chlorobenzene dioxygenase terminal oxidass ferredoxin subunit)
2. NAD+ + (1R,2S)-3,5-dichlorocyclohexa-3,5-diene-1,2-diol => 3,5-dichlorocatechol + NADH + H+
   catalysed by: TecB; chlorobenzene cis-dihydrodiol dehydrogenase

Identifier: PWY-6081
